An enzyme

Reaction:
- ATP + 3-methylcrotonoyl-CoA + HCO3- = ADP + phosphate + 3-methylglutaconyl-CoA

Reactions in KEGG:
- ATP + 3-Methylcrotonyl-CoA + HCO3- <=> ADP + Orthophosphate + 3-Methylglutaconyl-CoA (R04138)

Substrates:
- ATP; 3-methylcrotonoyl-CoA; HCO3-

Products:
- ADP; phosphate; 3-methylglutaconyl-CoA

Pathways:
- Valine, leucine and isoleucine degradation (map00280)
- Metabolic pathways (map01100)

Name of this enzyme: methylcrotonoyl-CoA carboxylase
EC 6.4.1.4
Class: Ligases > Forming carbon-carbon bonds > Ligases that form carbon-carbon bonds (only sub-subclass identified to date)
Systematic name: 3-methylcrotonoyl-CoA:carbon-dioxide ligase (ADP-forming)
Also called: methylcrotonyl coenzyme A carboxylase; beta-methylcrotonyl coenzyme A carboxylase; beta-methylcrotonyl CoA carboxylase; methylcrotonyl-CoA carboxylase

Comment:
- A biotinyl-protein.

Orthologs:
- 3-methylcrotonyl-CoA carboxylase beta subunit (MCCC2, accD1, K01969): human MCCC2; Arabidopsis MCCB
- 3-methylcrotonyl-CoA carboxylase alpha subunit (MCCC1, accA1, K01968): human MCCC1; Arabidopsis MCCA

History:
- EC 6.4.1.4 created 1961

References:
- KNAPPE J et al. [On the biochemical function of biotin. I. The participation of beta-methyl-crotonyl-carboxylase in the formation of beta-hydroxy-beta-methyl-glutaryl-CoA from beta-hydroxy-isovaleryl-CoA.] Biochem Z 335:101-22 (1961) PMID:14457200
- LYNEN F et al. [On the biochemical function of biotin. II. Purification and mode of action of beta-methyl-crotonyl-carboxylase.] Biochem Z 335:123-67 (1961) PMID:14467590
- RILLING HC and COON MJ. The enzymatic isomerization of alpha-methylvinylacetyl coenzyme A and the specificity of a bacterial alpha-methylcrotonyl coenzyme A carboxylase. J Biol Chem 235:3087-92 (1960) PMID:13741692
- Vagelos P. Regulation of fatty acid biosynthesis. Curr Top Cell Regul 4:119-166 (1971)
